A glycan

Properties:
  Mass: 648.6 (Ino-P)
  Composition: (Man)4 (Ino-P)1

This glycan is (Man)4 (Ino-P)1.
KEGG glycan G11477

Cross-references:
  GlyTouCan: G67087ZJ
  JCGGDB: JCGG-STR015581

References:
  Loureiro y Penha CV et al. Characterization of novel structures of mannosylinositolphosphorylceramides from the yeast forms of Sporothrix schenckii. Eur J Biochem 268:4243-50 (2001) PMID:11488918
